Reaction: NADH (MNXM10) + H(+) (MNXM1) + 3beta,16alpha-dihydroxy-androst-5-en-17-one (MNXM2595) = 5alpha-androstan-3,17-dione (MNXM730559) + NAD(+) (MNXM8) + H2O (WATER)
Mass and charge balanced.

The same reaction in each source database:
- BiGG: H2O H2O + Nicotinamide adenine dinucleotide + 5alpha-androstane-3,17-dione = H+ + Nicotinamide adenine dinucleotide - reduced + 16alpha-hydroxydehydroepiandrosterone
- VMH: h + Nicotinamide adenine dinucleotide - reduced + 16alpha-hydroxydehydroepiandrosterone => Water + Nicotinamide adenine dinucleotide + 5alpha-androstane-3,17-dione

Names: 3 beta-hydroxysteroid dehydrogenase type 1

Source identifiers: BiGG HSD3B2r, VMH HSD3B2r
MetaNetX MNXR100729
